UDP-N-acetylmuramoyl-L-alanyl-D-glutamyl-L-lysyl-D-alanine (cpd12876) in ModelSEED biochemistry

formula C37H57N8O25P2, charge -3, mass 0.0; SMILES CC(=O)N[C@H]1[C@@H](OP(=O)([O-])OP(=O)([O-])OC[C@H]2O[C@@H](n3ccc(=O)[nH]c3=O)[C@H](O)[C@@H]2O)O[C@H](CO)[C@@H](O)[C@@H]1O[C@H](C)C(=O)N[C@@H](C)C(=O)N[C@H](CCC(=O)N[C@@H](CCCC[NH3+])C(=O)N[C@H](C)C(=O)[O-])C(=O)[O-]; InChIKey FOEDSVRZGQIXSP-XSOIKTQOSA-K

Synonyms: UDP-N-acetylmuramoyl-L-alanyl-D-gamma-glutamyl-L-lysyl-D-alanine

KEGG C06432

Formed in:
- H2O + UDP-N-acetylmuramoyl-L-alanyl-D-glutamyl-L-lysyl-D-alanyl-D-alanine <=> D-Alanine + UDP-N-acetylmuramoyl-L-alanyl-D-glutamyl-L-lysyl-D-alanine (rxn06744, EC 3.4.17.8)
- H2O + UDPMurAc(oyl-L-Ala-D-gamma-Glu-L-Lys-D-Ala-D-Ala) <=> D-Alanine + UDP-N-acetylmuramoyl-L-alanyl-D-glutamyl-L-lysyl-D-alanine (rxn14121)